cibinetide
Homo sapiens, Comparative Toxicogenomics Database, MeSH C576178

Interactions in context:
- cibinetide inhibits the reaction [Doxorubicin results in increased expression of TNF protein] (PMID 32335150)

Effects on cell and tissue processes:
- cibinetide inhibits the reaction [Doxorubicin results in increased apoptotic process], in Hep G2 Cells (PMID 32335150)
- cibinetide inhibits the reaction [Doxorubicin results in increased apoptotic process], in Gingiva, Fibroblasts, Cell Line (PMID 32335150)
- cibinetide inhibits the reaction [Doxorubicin results in decreased cellular metabolic process], in Hep G2 Cells (PMID 32335150)
- cibinetide inhibits the reaction [Doxorubicin results in decreased cellular metabolic process], in Gingiva, Fibroblasts, Cell Line (PMID 32335150)
- cibinetide inhibits the reaction [Doxorubicin results in increased cellular response to DNA damage stimulus], in Hep G2 Cells (PMID 32335150)
- cibinetide inhibits the reaction [Doxorubicin results in increased cellular response to DNA damage stimulus], in Gingiva, Fibroblasts, Cell Line (PMID 32335150)
- cibinetide inhibits the reaction [Doxorubicin results in increased DNA catabolic process, endonucleolytic], in Hep G2 Cells (PMID 32335150)
- cibinetide inhibits the reaction [Doxorubicin results in increased DNA catabolic process, endonucleolytic], in Gingiva, Fibroblasts, Cell Line (PMID 32335150)
- cibinetide inhibits the reaction [Doxorubicin results in decreased glutathione peroxidase activity], in Hep G2 Cells (PMID 32335150)
- cibinetide inhibits the reaction [Doxorubicin results in decreased glutathione peroxidase activity], in Gingiva, Fibroblasts, Cell Line (PMID 32335150)
- cibinetide inhibits the reaction [[Doxorubicin affects lipid catabolic process] which results in increased abundance of Malondialdehyde], in Hep G2 Cells, Intracellular Space (PMID 32335150)
- cibinetide inhibits the reaction [[Doxorubicin affects lipid catabolic process] which results in increased abundance of Malondialdehyde], in Gingiva, Fibroblasts, Cell Line, Intracellular Space (PMID 32335150)
- cibinetide inhibits the reaction [Doxorubicin results in increased micronucleus organization], in Blood, Lymphocytes (PMID 32335150)
- cibinetide inhibits the reaction [[Doxorubicin affects reactive oxygen species metabolic process] which results in increased abundance of Reactive Oxygen Species], in Hep G2 Cells (PMID 32335150)
- cibinetide inhibits the reaction [[Doxorubicin affects reactive oxygen species metabolic process] which results in increased abundance of Reactive Oxygen Species], in Gingiva, Fibroblasts, Cell Line (PMID 32335150)
- cibinetide inhibits the reaction [Doxorubicin results in decreased superoxide dismutase activity], in Hep G2 Cells (PMID 32335150)
- cibinetide inhibits the reaction [Doxorubicin results in decreased superoxide dismutase activity], in Gingiva, Fibroblasts, Cell Line (PMID 32335150)
